Pathway figure: FoxO transcription factors in cancer metabolism
Paper: FoxO transcription factors in cancer metabolism. Raj Kumar Yadav, et al. Semin Cancer Biol. 2018 Jun;50:65-76. PMC5986595, F3
Text mining of the figure suggests these Homo sapiens genes: FOXO6, FOXO1, FOXO4, FOXO3

Caption: (A) FoxOs mainly function as tumor suppressors, and inhibit tumor development through repressing various hallmarks of cancer. (B) In certain contexts, FoxOs can also promote tumor growth by maintaining cancer stem cells, inducing drug resistance, and reactivating the PI3K-AKT pathway.
